Organism: Rhizobium leguminosarum bv. trifolii (strain WSM2304)

Sub-pathway: L-valine from pyruvate
Step 2 of 4: Ketol-acid reductoisomerase (NADP(+)), gene ilvC (Rleg2_2492), UniProt B5ZVQ5, EC 1.1.1.86
  (2R)-2,3-dihydroxy-3-methylbutanoate + NADP(+) = (2S)-2-acetolactate + NADPH + H(+) [RHEA:22068]
  (2R,3R)-2,3-dihydroxy-3-methylpentanoate + NADP(+) = (S)-2-ethyl-2-hydroxy-3-oxobutanoate + NADPH + H(+) [RHEA:13493]
  Cofactors: Mg(2+)
  Function: Involved in the biosynthesis of branched-chain amino acids (BCAA). Catalyzes an alkyl-migration followed by a ketol-acid reduction of (S)-2-acetolactate (S2AL) to yield (R)-2,3-dihydroxy-isovalerate. In the isomerase reaction, S2AL is rearranged via a Mg-dependent methyl migration to produce 3-hydroxy-3-methyl-2-ketobutyrate (HMKB). In the reductase reaction, this 2-ketoacid undergoes a metal-dependent reduction by NADPH to yield (R)-2,3-dihydroxy-isovalerate.
  Evidence for the pathway: by sequence model
Step 3 of 4: Dihydroxy-acid dehydratase, gene ilvD (Rleg2_1361), UniProt B5ZZ62, EC 4.2.1.9
  (2R)-2,3-dihydroxy-3-methylbutanoate => 3-methyl-2-oxobutanoate + H2O [RHEA:24809]
  (2R,3R)-2,3-dihydroxy-3-methylpentanoate => (S)-3-methyl-2-oxopentanoate + H2O [RHEA:27694]
  Cofactors: [2Fe-2S] cluster, Mg(2+)
  Evidence for the pathway: by sequence model

Pathway: L-valine biosynthesis (amino-acid biosynthesis) in Rhizobium leguminosarum bv. trifolii (strain WSM2304).
